Regulon: PflR regulon
Species: Shewanella piezotolerans WP3
Database: RegPrecise 3
Biological process: Formate metabolism
Effector: Formate
Regulator family: LysR
Regulator locus tag: swp_1955
Regulog: PflR - Shewanellaceae
Regulator type: Transcription factor
Regulation mode: activator (repressor)
Size: 5 genes in 4 operons
Method: comparative genomics reconstruction; positions are relative to the first gene's start codon

Regulated operons:
- pflB-pflA. Site: TATCAATAAGCTTGATA at -494 (score 5.4). Genes: pflB (swp_1952): Pyruvate formate-lyase (EC 2.3.1.54); pflA (swp_1951): Pyruvate formate-lyase activating enzyme (EC 1.97.1.4).
- focA. Site: TATCAAAATTAATGATA at -158 (score 5.3). Genes: focA (swp_1954): Formate efflux transporter (TC 2.A.44 family).
- pflX. Site: ATTCAATAACTTTGATA at -275 (score 4.8). Genes: pflX (swp_1953): hypothetical protein.
- pflR. Site: CATCAAATAAATTGATA at -60 (score 5.4). Genes: pflR (swp_1955): Predicted transcriptional regulator for formate metabolism, LysR family.
